# Nitrofurantoin (JAN/USP/INN)
KEGG drug D00439
Also called: Furadantin (TN); Macrobid (TN)

[Properties]
Formula: C8H6N4O5
Exact mass: 238.0338
Mol weight: 238.16

[Efficacy]
Antibacterial

[Diseases]
Uncomplicated urinary tract infection

[Class]
Antibacterial
DG01553  5-Nitrofuran antibacterial
DG01552  Hydantoin type nitrofuran

[Products]
NITROFURANTION (A-S Medication Solutions), NITROFURANTION (BluePoint Labortories), NITROFURANTION (Bryant Ranch Prepack), NITROFURANTION (NuCare Pharmaceuticals), NITROFURANTION (Proficient Rx LP), NITROFURANTION (Sun Pharmaceutical Industries), NITROFURANTOIN (A-S Medication Solutions), NITROFURANTOIN (A-S Medication Solutions), NITROFURANTOIN (A-S Medication Solutions), NITROFURANTOIN (A-S Medication Solutions), NITROFURANTOIN (A-S Medication Solutions), NITROFURANTOIN (ANI Pharmaceuticals), NITROFURANTOIN (Alembic Pharmaceuticals Limited), NITROFURANTOIN (Alembic Pharmaceuticals), NITROFURANTOIN (American Health Packaging), NITROFURANTOIN (Amneal Pharmaceuticals LLC), NITROFURANTOIN (Amneal Pharmaceuticals NY LLC), NITROFURANTOIN (Aurobindo Pharma Limited), NITROFURANTOIN (Aurobindo Pharma Limited), NITROFURANTOIN (AvPAK), NITROFURANTOIN (Biocon Pharma), NITROFURANTOIN (BluePoint Laboratories), NITROFURANTOIN (Bryant Ranch Prepack), NITROFURANTOIN (Bryant Ranch Prepack), NITROFURANTOIN (Bryant Ranch Prepack), NITROFURANTOIN (Bryant Ranch Prepack), NITROFURANTOIN (Bryant Ranch Prepack), NITROFURANTOIN (Bryant Ranch Prepack), NITROFURANTOIN (Bryant Ranch Prepack), NITROFURANTOIN (Bryant Ranch Prepack), NITROFURANTOIN (Camber Pharmaceuticals), NITROFURANTOIN (Directrx), NITROFURANTOIN (Lupin Pharmaceuticals), NITROFURANTOIN (MACROCRYSTALS) (A-S Medication Solutions), NITROFURANTOIN (MACROCRYSTALS) (Aurobindo Pharma Limited), NITROFURANTOIN (MACROCRYSTALS) (Aurobindo Pharma Limited), NITROFURANTOIN (MONOHYDRATE/MACROCRYSTALS) (Asclemed USA), NITROFURANTOIN (MONOHYDRATE/MACROCRYSTALS) (Asclemed USA), NITROFURANTOIN (MONOHYDRATE/MACROCRYSTALS) (BluePoint Laboratories), NITROFURANTOIN (MONOHYDRATE/MACROCRYSTALS) (Bryant Ranch Prepack), NITROFURANTOIN (MONOHYDRATE/MACROCRYSTALS) (Bryant Ranch Prepack), NITROFURANTOIN (MONOHYDRATE/MACROCRYSTALS) (Jubilant Cadista Pharmaceuticals), NITROFURANTOIN (MONOHYDRATE/MACROCRYSTALS) (Jubilant Cadista Pharmaceuticals), NITROFURANTOIN (MONOHYDRATE/MACROCRYSTALS) (Lifestar Pharma LLC), NITROFURANTOIN (MONOHYDRATE/MACROCRYSTALS) (NCS HealthCare of KY), NITROFURANTOIN (MONOHYDRATE/MACROCRYSTALS) (NorthStar RxLLC), NITROFURANTOIN (MONOHYDRATE/MACROCRYSTALS) (Northwind Pharmaceuticals), NITROFURANTOIN (MONOHYDRATE/MACROCRYSTALS) (Northwind Pharmaceuticals), NITROFURANTOIN (MONOHYDRATE/MACROCRYSTALS) (Northwind Pharmaceuticals), NITROFURANTOIN (MONOHYDRATE/MACROCRYSTALS) (NuCare Pharmaceuticals), NITROFURANTOIN (MONOHYDRATE/MACROCRYSTALS) (NuCare Pharmaceuticals), NITROFURANTOIN (MONOHYDRATE/MACROCRYSTALS) (NuCare Pharmaceuticals), NITROFURANTOIN (MONOHYDRATE/MACROCRYSTALS) (PD-Rx Pharmaceuticals), NITROFURANTOIN (MONOHYDRATE/MACROCRYSTALS) (PD-Rx Pharmaceuticals), NITROFURANTOIN (MONOHYDRATE/MACROCRYSTALS) (Preferred Pharmaceuticals), NITROFURANTOIN (MONOHYDRATE/MACROCRYSTALS) (Proficient Rx LP), NITROFURANTOIN (MONOHYDRATE/MACROCRYSTALS) (Proficient Rx LP), NITROFURANTOIN (MONOHYDRATE/MACROCRYSTALS) (Proficient Rx LP), NITROFURANTOIN (MONOHYDRATE/MACROCRYSTALS) (QPharma), NITROFURANTOIN (MONOHYDRATE/MACROCRYSTALS) (QPharma), NITROFURANTOIN (MONOHYDRATE/MACROCRYSTALS) (Quality Care Products), NITROFURANTOIN (MONOHYDRATE/MACROCRYSTALS) (REMEDYREPACK), NITROFURANTOIN (MONOHYDRATE/MACROCRYSTALS) (REMEDYREPACK), NITROFURANTOIN (MONOHYDRATE/MACROCRYSTALS) (REMEDYREPACK), NITROFURANTOIN (MONOHYDRATE/MACROCRYSTALS) (Redpharm Drug), NITROFURANTOIN (MONOHYDRATE/MACROCRYSTALS) (Redpharm Drug), NITROFURANTOIN (MONOHYDRATE/MACROCRYSTALS) (Sandoz), NITROFURANTOIN (MONOHYDRATE/MACROCRYSTALS) (St. Mary's Medical Park Pharmacy), NITROFURANTOIN (Micro Labs Limited), NITROFURANTOIN (NorthStar Rx LLC), NITROFURANTOIN (Northwind Pharmaceuticals), NITROFURANTOIN (Nostrum Laboratories), NITROFURANTOIN (Novel Laboratories), NITROFURANTOIN (NuCare Pharmaceuticals), NITROFURANTOIN (PD-Rx Pharmaceuticals), NITROFURANTOIN (PD-Rx Pharmaceuticals), NITROFURANTOIN (Preferred Pharmaceuticals), NITROFURANTOIN (Proficient Rx LP), NITROFURANTOIN (Proficient Rx LP), NITROFURANTOIN (REMEDYREPACK), NITROFURANTOIN (REMEDYREPACK), NITROFURANTOIN (Redpharm Drug), NITROFURANTOIN (Rising Pharma Holdings), NITROFURANTOIN (Rising Pharma Holdings), NITROFURANTOIN (ST. MARY'S MEDICAL PARK PHARMACY), NITROFURANTOIN (Somerset Therapeutics), NITROFURANTOIN (Trigen Laboratories), NITROFURANTOIN MACROCRYSTALS (American Health Packaging), NITROFURANTOIN MACROCRYSTALS (Amneal Pharmaceuticals of New York LLC), NITROFURANTOIN MACROCRYSTALS (AvPAK), NITROFURANTOIN MACROCRYSTALS (BluePoint Laboratories), NITROFURANTOIN MACROCRYSTALS (Bryant Ranch Prepack), NITROFURANTOIN MACROCRYSTALS (Bryant Ranch Prepack), NITROFURANTOIN MACROCRYSTALS (Direct_Rx), NITROFURANTOIN MACROCRYSTALS (Lifestar Pharma LLC), NITROFURANTOIN MACROCRYSTALS (Lupin Pharmaceuticals), NITROFURANTOIN MACROCRYSTALS (Major Pharmaceuticals), NITROFURANTOIN MACROCRYSTALS (NorthStar RxLLC), NITROFURANTOIN MACROCRYSTALS (Northwind Pharmaceuticals), NITROFURANTOIN MACROCRYSTALS (PD-Rx Pharmaceuticals), NITROFURANTOIN MACROCRYSTALS (PD-Rx Pharmaceuticals), NITROFURANTOIN MACROCRYSTALS (Proficient Rx LP), NITROFURANTOIN MACROCRYSTALS (Proficient Rx LP), NITROFURANTOIN MACROCRYSTALS (REMEDYREPACK), NITROFURANTOIN MACROCRYSTALS (Redpharm Drug), NITROFURANTOIN MACROCRYSTALS (VERITYRX), NITROFURANTOIN MACROCRYSTALS (Zydus Lifesciences Limited), NITROFURANTOIN MACROCRYSTALS (Zydus Pharmaceuticals (USA)), NITROFURANTOIN MONOHYDRATE/MACROCRYSTAL (Direct_Rx), NITROFURANTOIN ORAL SUSPENSION (PAI Holdings)

[Classification]
Anatomical Therapeutic Chemical (ATC) classification > J ANTIINFECTIVES FOR SYSTEMIC USE > J01 ANTIBACTERIALS FOR SYSTEMIC USE > J01X OTHER ANTIBACTERIALS > J01XE Nitrofuran derivatives > J01XE01 Nitrofurantoin
USP drug classification > Antibacterials > Antibacterials, Other > Nitrofurantoin
Drug groups > Antibacterial > DG01553  5-Nitrofuran antibacterial > DG01552  Hydantoin type nitrofuran
Antimicrobials > Antibacterials > Bactericidal action > Hydantoin type nitrofuran
Antimicrobials abbreviations > Antibacterials > Bactericidal action > Hydantoin type nitrofuran
Pharmacogenomic biomarkers [br08341.html] > Polymorphisms and mutations affecting drug response

[Comment]
Same as: C07268
ATC code: J01XE01
Product: D00439<US>

[Cross-references]
CAS: 67-20-9
PubChem: 7847505
PDB-CCD: U6Z[PDBj]
LigandBox: D00439
NIKKAJI: J1.410I
